Candidate Homo sapiens genes, from OCR of the figure and alias matching: ENO1, CTNNB1, SOX2, CD44, CCND1, MMP7

Caption: Fig. 2. ENO1 promotes chemoresistance in tumors by promoting glycolysis [14] and activating the PI3K/AKT [106], YAP1 [30], and Wnt/β-catenin signaling pathways [107]. ENOblock, an inhibitor of ENO1, blocks this chemoresistant effect by inhibiting ENO1 [58, 106]
Paper: Role of ENO1 and its targeted therapy in tumors. Yafei Li, et al. J Transl Med. 2024;22(NA). PMC11566422, F2
Pathway figure: ENO1 and its targeted therapy in tumors
